Relations of Homo sapiens AIM2 in Comparative Toxicogenomics Database, through Pathway Commons
Pathway Commons computed the links between genes from records about chemicals. Many just mean that two genes share a chemical or a treatment in the cited papers.

AIM2 changes the state of IL18 [PMID 33689708]; IL1B [PMID 33689708, 34006824].
AIM2 controls expression of GSDME [PMID 33689708]; HMGB1 [PMID 33689708]; IL18 [PMID 22973906]; IL1B [PMID 22973906].
AIM2 is affected by (-)-demecolcine [PMID 23649840]; Arsenic [PMID 32645460]; S-(1,2-dichlorovinyl)-L-cysteine [PMID 35811015]; Vincristine [PMID 23649840]; all-trans-retinoic acid [PMID 33167477]; artenimol [PMID 33689708]; bafilomycin A1 [PMID 32645460]; benzo[a]pyrene [PMID 27901495]; bortezomib [PMID 20977926]; diuron [PMID 35967413]; formaldehyde [PMID 23649840]; lipopolysaccharide [PMID 28070326, 35811015]; nickel atom [PMID 23195993, 25583101, 36504304].